Reaction: Metal-Ions [side 1] = Metal-Ions [side 2]
Mass and charge balanced. Transport between compartments.

The same reaction in each source database:
- ModelSEED: Metal-Ions [outside] = Metal-Ions [inside]

Names: TRANS-RXNAVI-26332.ce

Source identifiers: ModelSEED rxn29252
MetaNetX MNXR178676
